Type: chemical
Organism: Homo sapiens

Targets:
[this chemical] down-regulates the activity of DCTPP1 by chemical inhibition. PMID 28145708

Regulator: 6-(3,4-Dimethoxyphenyl)-3-(furan-2-yl)-[1,2,4]triazolo[3,4-b][1,3,4]thiadiazole
Identifier: CID:661498